# transcription factor C subunit 3
KEGG ortholog K15204
Symbol: TFC3

Functional classification:
* KEGG Orthology (KO) > Brite Hierarchies > Protein families: genetic information processing > Transcription machinery
* Transcription machinery > Eukaryotic type > RNA polymerase III system > Basal transcription factors > TFIIIC, fungi type

Genes in model organisms:
* Saccharomyces cerevisiae (budding yeast): TFC3
* Schizosaccharomyces pombe (fission yeast): sfc3

References:
* Kleinschmidt RA et al. Autoregulation of an RNA polymerase II promoter by the RNA polymerase III transcription factor III C (TF(III)C) complex. Proc Natl Acad Sci U S A 108:8385-9 (2011) doi:10.1073/pnas.1019175108
* Huang Y et al. Isolation and cloning of four subunits of a fission yeast TFIIIC complex that includes an ortholog of the human regulatory protein TFIIICbeta. J Biol Chem 275:31480-7 (2000) doi:10.1074/jbc.M004635200
